Glycodeoxycholic Acid (part 3 of 10)
Homo sapiens, Comparative Toxicogenomics Database, MeSH D006002

- [Tartrazine co-treated with Glycochenodeoxycholic Acid co-treated with Deoxycholic Acid co-treated with Chenodeoxycholic Acid co-treated with Glycodeoxycholic Acid co-treated with Glycocholic Acid] results in increased expression of CCL2 mRNA (PMID 34589561)
- [Cyclosporine co-treated with Glycochenodeoxycholic Acid co-treated with Deoxycholic Acid co-treated with Chenodeoxycholic Acid co-treated with Glycodeoxycholic Acid co-treated with Glycocholic Acid] results in increased expression of CCR2 mRNA (PMID 32152650)
- [nefazodone co-treated with Glycochenodeoxycholic Acid co-treated with Deoxycholic Acid co-treated with Chenodeoxycholic Acid co-treated with Glycodeoxycholic Acid co-treated with Glycocholic Acid] results in increased expression of CCR2 mRNA (PMID 32152650)
- [6-hydroxy-5-((p- sulfophenyl)azo)-2-naphthalenesulfonic acid disodium salt co-treated with Glycochenodeoxycholic Acid co-treated with Deoxycholic Acid co-treated with Chenodeoxycholic Acid co-treated with Glycodeoxycholic Acid co-treated with Glycocholic Acid] results in decreased expression of CDK1 mRNA (PMID 34589561)
- [6-hydroxy-5-((p- sulfophenyl)azo)-2-naphthalenesulfonic acid disodium salt co-treated with Glycochenodeoxycholic Acid co-treated with Deoxycholic Acid co-treated with Chenodeoxycholic Acid co-treated with Glycodeoxycholic Acid co-treated with Glycocholic Acid] results in decreased expression of CEP55 mRNA (PMID 34589561)
- [Glycochenodeoxycholic Acid co-treated with Deoxycholic Acid co-treated with Chenodeoxycholic Acid co-treated with Glycodeoxycholic Acid co-treated with Glycocholic Acid] results in decreased expression of CFHR3 mRNA (PMID 34589561)
- [6-hydroxy-5-((p- sulfophenyl)azo)-2-naphthalenesulfonic acid disodium salt co-treated with Glycochenodeoxycholic Acid co-treated with Deoxycholic Acid co-treated with Chenodeoxycholic Acid co-treated with Glycodeoxycholic Acid co-treated with Glycocholic Acid] results in decreased expression of CFHR4 mRNA (PMID 34589561)
- [Glycochenodeoxycholic Acid co-treated with Deoxycholic Acid co-treated with Chenodeoxycholic Acid co-treated with Glycodeoxycholic Acid co-treated with Glycocholic Acid] results in decreased expression of CFHR4 mRNA (PMID 34589561)
- [Tartrazine co-treated with Glycochenodeoxycholic Acid co-treated with Deoxycholic Acid co-treated with Chenodeoxycholic Acid co-treated with Glycodeoxycholic Acid co-treated with Glycocholic Acid] results in decreased expression of CFHR4 mRNA (PMID 34589561)
- [Triclosan co-treated with Glycochenodeoxycholic Acid co-treated with Deoxycholic Acid co-treated with Chenodeoxycholic Acid co-treated with Glycodeoxycholic Acid co-treated with Glycocholic Acid] results in decreased expression of CFHR4 mRNA (PMID 34589561)
- [Glycochenodeoxycholic Acid co-treated with Deoxycholic Acid co-treated with Chenodeoxycholic Acid co-treated with Glycodeoxycholic Acid co-treated with Glycocholic Acid co-treated with 6-hydroxy-5-((p- sulfophenyl)azo)-2-naphthalenesulfonic acid disodium salt] results in decreased expression of CHI3L1 mRNA (PMID 33819548)
- [Glycochenodeoxycholic Acid co-treated with Deoxycholic Acid co-treated with Chenodeoxycholic Acid co-treated with Glycodeoxycholic Acid co-treated with Glycocholic Acid co-treated with Acetaminophen] results in increased expression of CHI3L1 mRNA (PMID 33819548)
- [Glycochenodeoxycholic Acid co-treated with Deoxycholic Acid co-treated with Chenodeoxycholic Acid co-treated with Glycodeoxycholic Acid co-treated with Glycocholic Acid co-treated with Atazanavir Sulfate] results in decreased expression of CHI3L1 mRNA (PMID 33819548)
- [Glycochenodeoxycholic Acid co-treated with Deoxycholic Acid co-treated with Chenodeoxycholic Acid co-treated with Glycodeoxycholic Acid co-treated with Glycocholic Acid co-treated with Cyclosporine] results in decreased expression of CHI3L1 mRNA (PMID 33819548)
- [Glycochenodeoxycholic Acid co-treated with Deoxycholic Acid co-treated with Chenodeoxycholic Acid co-treated with Glycodeoxycholic Acid co-treated with Glycocholic Acid co-treated with nefazodone] results in decreased expression of CHI3L1 mRNA (PMID 33819548)
- [Triclosan co-treated with Glycochenodeoxycholic Acid co-treated with Deoxycholic Acid co-treated with Chenodeoxycholic Acid co-treated with Glycodeoxycholic Acid co-treated with Glycocholic Acid] results in increased expression of CMPK2 mRNA (PMID 34589561)
- [6-hydroxy-5-((p- sulfophenyl)azo)-2-naphthalenesulfonic acid disodium salt co-treated with Glycochenodeoxycholic Acid co-treated with Deoxycholic Acid co-treated with Chenodeoxycholic Acid co-treated with Glycodeoxycholic Acid co-treated with Glycocholic Acid] results in decreased expression of COL3A1 mRNA (PMID 34589561)
- [6-hydroxy-5-((p- sulfophenyl)azo)-2-naphthalenesulfonic acid disodium salt co-treated with Glycochenodeoxycholic Acid co-treated with Deoxycholic Acid co-treated with Chenodeoxycholic Acid co-treated with Glycodeoxycholic Acid co-treated with Glycocholic Acid] results in decreased expression of CPS1 mRNA (PMID 34589561)
- [Glycochenodeoxycholic Acid co-treated with Deoxycholic Acid co-treated with Chenodeoxycholic Acid co-treated with Glycodeoxycholic Acid co-treated with Glycocholic Acid] results in decreased expression of CPS1 mRNA (PMID 34589561)
- [Tartrazine co-treated with Glycochenodeoxycholic Acid co-treated with Deoxycholic Acid co-treated with Chenodeoxycholic Acid co-treated with Glycodeoxycholic Acid co-treated with Glycocholic Acid] results in decreased expression of CPS1 mRNA (PMID 34589561)
- [Triclosan co-treated with Glycochenodeoxycholic Acid co-treated with Deoxycholic Acid co-treated with Chenodeoxycholic Acid co-treated with Glycodeoxycholic Acid co-treated with Glycocholic Acid] results in decreased expression of CPS1 mRNA (PMID 34589561)
- [6-hydroxy-5-((p- sulfophenyl)azo)-2-naphthalenesulfonic acid disodium salt co-treated with Glycochenodeoxycholic Acid co-treated with Deoxycholic Acid co-treated with Chenodeoxycholic Acid co-treated with Glycodeoxycholic Acid co-treated with Glycocholic Acid] results in decreased expression of CRP mRNA (PMID 34589561)
- [Glycochenodeoxycholic Acid co-treated with Deoxycholic Acid co-treated with Chenodeoxycholic Acid co-treated with Glycodeoxycholic Acid co-treated with Glycocholic Acid] results in decreased expression of CRP mRNA (PMID 34589561)
- [Atazanavir Sulfate co-treated with Glycochenodeoxycholic Acid co-treated with Deoxycholic Acid co-treated with Chenodeoxycholic Acid co-treated with Glycodeoxycholic Acid co-treated with Glycocholic Acid] results in increased expression of CSF1 mRNA (PMID 32152650)
- [Cyclosporine co-treated with Glycochenodeoxycholic Acid co-treated with Deoxycholic Acid co-treated with Chenodeoxycholic Acid co-treated with Glycodeoxycholic Acid co-treated with Glycocholic Acid] results in increased expression of CSF1 mRNA (PMID 32152650)
- [Glycochenodeoxycholic Acid co-treated with Deoxycholic Acid co-treated with Chenodeoxycholic Acid co-treated with Glycodeoxycholic Acid co-treated with Glycocholic Acid co-treated with Acetaminophen] results in increased expression of CSF1 mRNA (PMID 33819548)
- [Glycochenodeoxycholic Acid co-treated with Deoxycholic Acid co-treated with Chenodeoxycholic Acid co-treated with Glycodeoxycholic Acid co-treated with Glycocholic Acid co-treated with Tartrazine] results in increased expression of CSF1 mRNA (PMID 33819548)
- [nefazodone co-treated with Glycochenodeoxycholic Acid co-treated with Deoxycholic Acid co-treated with Chenodeoxycholic Acid co-treated with Glycodeoxycholic Acid co-treated with Glycocholic Acid] results in increased expression of CSF1 mRNA (PMID 32152650)
- [Glycochenodeoxycholic Acid co-treated with Deoxycholic Acid co-treated with Chenodeoxycholic Acid co-treated with Glycodeoxycholic Acid co-treated with Glycocholic Acid co-treated with Acetaminophen] results in decreased expression of CTNNB1 mRNA (PMID 33819548)
- [Glycochenodeoxycholic Acid co-treated with Deoxycholic Acid co-treated with Chenodeoxycholic Acid co-treated with Glycodeoxycholic Acid co-treated with Glycocholic Acid co-treated with Atazanavir Sulfate] results in decreased expression of CTNNB1 mRNA (PMID 33819548)
- [Glycochenodeoxycholic Acid co-treated with Deoxycholic Acid co-treated with Chenodeoxycholic Acid co-treated with Glycodeoxycholic Acid co-treated with Glycocholic Acid co-treated with 6-hydroxy-5-((p- sulfophenyl)azo)-2-naphthalenesulfonic acid disodium salt] results in increased expression of CTTN mRNA (PMID 33819548)
- [Glycochenodeoxycholic Acid co-treated with Deoxycholic Acid co-treated with Chenodeoxycholic Acid co-treated with Glycodeoxycholic Acid co-treated with Glycocholic Acid co-treated with Acetaminophen] results in decreased expression of CTTN mRNA (PMID 33819548)
- [Glycochenodeoxycholic Acid co-treated with Deoxycholic Acid co-treated with Chenodeoxycholic Acid co-treated with Glycodeoxycholic Acid co-treated with Glycocholic Acid co-treated with Atazanavir Sulfate] results in increased expression of CTTN mRNA (PMID 33819548)
- [Glycochenodeoxycholic Acid co-treated with Deoxycholic Acid co-treated with Chenodeoxycholic Acid co-treated with Glycodeoxycholic Acid co-treated with Glycocholic Acid co-treated with Cyclosporine] results in increased expression of CTTN mRNA (PMID 33819548)
- [Glycochenodeoxycholic Acid co-treated with Deoxycholic Acid co-treated with Chenodeoxycholic Acid co-treated with Glycodeoxycholic Acid co-treated with Glycocholic Acid co-treated with nefazodone] results in increased expression of CTTN mRNA (PMID 33819548)
- [Glycochenodeoxycholic Acid co-treated with Deoxycholic Acid co-treated with Chenodeoxycholic Acid co-treated with Glycodeoxycholic Acid co-treated with Glycocholic Acid] results in increased expression of CXCL11 mRNA (PMID 34589561)
- [Triclosan co-treated with Glycochenodeoxycholic Acid co-treated with Deoxycholic Acid co-treated with Chenodeoxycholic Acid co-treated with Glycodeoxycholic Acid co-treated with Glycocholic Acid] results in increased expression of CXCL11 mRNA (PMID 34589561)
- [6-hydroxy-5-((p- sulfophenyl)azo)-2-naphthalenesulfonic acid disodium salt co-treated with Glycochenodeoxycholic Acid co-treated with Deoxycholic Acid co-treated with Chenodeoxycholic Acid co-treated with Glycodeoxycholic Acid co-treated with Glycocholic Acid] results in decreased expression of CXCL13 mRNA (PMID 34589561)
- [Acetaminophen co-treated with Glycochenodeoxycholic Acid co-treated with Deoxycholic Acid co-treated with Chenodeoxycholic Acid co-treated with Glycodeoxycholic Acid co-treated with Glycocholic Acid] results in decreased expression of CXCL13 mRNA (PMID 34589561)
- [Glycochenodeoxycholic Acid co-treated with Deoxycholic Acid co-treated with Chenodeoxycholic Acid co-treated with Glycodeoxycholic Acid co-treated with Glycocholic Acid co-treated with 6-hydroxy-5-((p- sulfophenyl)azo)-2-naphthalenesulfonic acid disodium salt] results in decreased expression of CXCL8 mRNA (PMID 33819548)
- [Glycochenodeoxycholic Acid co-treated with Deoxycholic Acid co-treated with Chenodeoxycholic Acid co-treated with Glycodeoxycholic Acid co-treated with Glycocholic Acid co-treated with Atazanavir Sulfate] results in increased expression of CXCL8 mRNA (PMID 33819548)
- [Glycochenodeoxycholic Acid co-treated with Deoxycholic Acid co-treated with Chenodeoxycholic Acid co-treated with Glycodeoxycholic Acid co-treated with Glycocholic Acid co-treated with Tartrazine] results in increased expression of CXCL8 mRNA (PMID 33819548)
- [Tartrazine co-treated with Glycochenodeoxycholic Acid co-treated with Deoxycholic Acid co-treated with Chenodeoxycholic Acid co-treated with Glycodeoxycholic Acid co-treated with Glycocholic Acid] results in increased expression of CXCL8 mRNA (PMID 34589561)
- [Atazanavir Sulfate co-treated with Glycochenodeoxycholic Acid co-treated with Deoxycholic Acid co-treated with Chenodeoxycholic Acid co-treated with Glycodeoxycholic Acid co-treated with Glycocholic Acid] results in increased expression of CYLD mRNA (PMID 32152650)
- [Cyclosporine co-treated with Glycochenodeoxycholic Acid co-treated with Deoxycholic Acid co-treated with Chenodeoxycholic Acid co-treated with Glycodeoxycholic Acid co-treated with Glycocholic Acid] results in increased expression of CYLD mRNA (PMID 32152650)
- [Glycochenodeoxycholic Acid co-treated with Deoxycholic Acid co-treated with Chenodeoxycholic Acid co-treated with Glycodeoxycholic Acid co-treated with Glycocholic Acid] results in increased expression of CYLD mRNA (PMID 32152650)
- [nefazodone co-treated with Glycochenodeoxycholic Acid co-treated with Deoxycholic Acid co-treated with Chenodeoxycholic Acid co-treated with Glycodeoxycholic Acid co-treated with Glycocholic Acid] results in increased expression of CYLD mRNA (PMID 32152650)
- [6-hydroxy-5-((p- sulfophenyl)azo)-2-naphthalenesulfonic acid disodium salt co-treated with Glycochenodeoxycholic Acid co-treated with Deoxycholic Acid co-treated with Chenodeoxycholic Acid co-treated with Glycodeoxycholic Acid co-treated with Glycocholic Acid] results in increased expression of CYP1A1 mRNA (PMID 34589561)
- [Glycochenodeoxycholic Acid co-treated with Deoxycholic Acid co-treated with Chenodeoxycholic Acid co-treated with Glycodeoxycholic Acid co-treated with Glycocholic Acid co-treated with 6-hydroxy-5-((p- sulfophenyl)azo)-2-naphthalenesulfonic acid disodium salt] results in increased expression of CYP1A1 mRNA (PMID 33819548)
- [Glycochenodeoxycholic Acid co-treated with Deoxycholic Acid co-treated with Chenodeoxycholic Acid co-treated with Glycodeoxycholic Acid co-treated with Glycocholic Acid co-treated with Acetaminophen] results in increased expression of CYP1A1 mRNA (PMID 33819548)
- [Glycochenodeoxycholic Acid co-treated with Deoxycholic Acid co-treated with Chenodeoxycholic Acid co-treated with Glycodeoxycholic Acid co-treated with Glycocholic Acid] results in decreased expression of CYP1A1 mRNA (PMID 33819548)
- [6-hydroxy-5-((p- sulfophenyl)azo)-2-naphthalenesulfonic acid disodium salt co-treated with Glycochenodeoxycholic Acid co-treated with Deoxycholic Acid co-treated with Chenodeoxycholic Acid co-treated with Glycodeoxycholic Acid co-treated with Glycocholic Acid] results in increased expression of CYP1A2 mRNA (PMID 34589561)
- [Glycochenodeoxycholic Acid co-treated with Deoxycholic Acid co-treated with Chenodeoxycholic Acid co-treated with Glycodeoxycholic Acid co-treated with Glycocholic Acid co-treated with 6-hydroxy-5-((p- sulfophenyl)azo)-2-naphthalenesulfonic acid disodium salt] results in increased expression of CYP1A2 mRNA (PMID 33819548)
- [Glycochenodeoxycholic Acid co-treated with Deoxycholic Acid co-treated with Chenodeoxycholic Acid co-treated with Glycodeoxycholic Acid co-treated with Glycocholic Acid co-treated with Atazanavir Sulfate] results in decreased expression of CYP1A2 mRNA (PMID 33819548)
- [Glycochenodeoxycholic Acid co-treated with Deoxycholic Acid co-treated with Chenodeoxycholic Acid co-treated with Glycodeoxycholic Acid co-treated with Glycocholic Acid co-treated with Cyclosporine] results in decreased expression of CYP1A2 mRNA (PMID 33819548)
- [Glycochenodeoxycholic Acid co-treated with Deoxycholic Acid co-treated with Chenodeoxycholic Acid co-treated with Glycodeoxycholic Acid co-treated with Glycocholic Acid co-treated with nefazodone] results in decreased expression of CYP1A2 mRNA (PMID 33819548)
- [Glycochenodeoxycholic Acid co-treated with Deoxycholic Acid co-treated with Chenodeoxycholic Acid co-treated with Glycodeoxycholic Acid co-treated with Glycocholic Acid co-treated with 6-hydroxy-5-((p- sulfophenyl)azo)-2-naphthalenesulfonic acid disodium salt] results in decreased expression of CYP27A1 mRNA (PMID 33819548)
- [Glycochenodeoxycholic Acid co-treated with Deoxycholic Acid co-treated with Chenodeoxycholic Acid co-treated with Glycodeoxycholic Acid co-treated with Glycocholic Acid co-treated with Acetaminophen] results in decreased expression of CYP27A1 mRNA (PMID 33819548)
- [Glycochenodeoxycholic Acid co-treated with Deoxycholic Acid co-treated with Chenodeoxycholic Acid co-treated with Glycodeoxycholic Acid co-treated with Glycocholic Acid co-treated with Atazanavir Sulfate] results in decreased expression of CYP27A1 mRNA (PMID 33819548)
- [Glycochenodeoxycholic Acid co-treated with Deoxycholic Acid co-treated with Chenodeoxycholic Acid co-treated with Glycodeoxycholic Acid co-treated with Glycocholic Acid co-treated with Cyclosporine] results in decreased expression of CYP27A1 mRNA (PMID 33819548)
- [Glycochenodeoxycholic Acid co-treated with Deoxycholic Acid co-treated with Chenodeoxycholic Acid co-treated with Glycodeoxycholic Acid co-treated with Glycocholic Acid co-treated with nefazodone] results in decreased expression of CYP27A1 mRNA (PMID 33819548)
- [Glycochenodeoxycholic Acid co-treated with Deoxycholic Acid co-treated with Chenodeoxycholic Acid co-treated with Glycodeoxycholic Acid co-treated with Glycocholic Acid co-treated with 6-hydroxy-5-((p- sulfophenyl)azo)-2-naphthalenesulfonic acid disodium salt] results in decreased expression of CYP2A6 mRNA (PMID 33819548)
- [Glycochenodeoxycholic Acid co-treated with Deoxycholic Acid co-treated with Chenodeoxycholic Acid co-treated with Glycodeoxycholic Acid co-treated with Glycocholic Acid co-treated with Acetaminophen] results in decreased expression of CYP2A6 mRNA (PMID 33819548)
- [Glycochenodeoxycholic Acid co-treated with Deoxycholic Acid co-treated with Chenodeoxycholic Acid co-treated with Glycodeoxycholic Acid co-treated with Glycocholic Acid co-treated with Atazanavir Sulfate] results in decreased expression of CYP2A6 mRNA (PMID 33819548)
- [Glycochenodeoxycholic Acid co-treated with Deoxycholic Acid co-treated with Chenodeoxycholic Acid co-treated with Glycodeoxycholic Acid co-treated with Glycocholic Acid co-treated with Cyclosporine] results in decreased expression of CYP2A6 mRNA (PMID 33819548)
- [Glycochenodeoxycholic Acid co-treated with Deoxycholic Acid co-treated with Chenodeoxycholic Acid co-treated with Glycodeoxycholic Acid co-treated with Glycocholic Acid co-treated with nefazodone] results in decreased expression of CYP2A6 mRNA (PMID 33819548)
- [Glycochenodeoxycholic Acid co-treated with Deoxycholic Acid co-treated with Chenodeoxycholic Acid co-treated with Glycodeoxycholic Acid co-treated with Glycocholic Acid co-treated with Tartrazine] results in decreased expression of CYP2A6 mRNA (PMID 33819548)
- [Glycochenodeoxycholic Acid co-treated with Deoxycholic Acid co-treated with Chenodeoxycholic Acid co-treated with Glycodeoxycholic Acid co-treated with Glycocholic Acid] results in decreased expression of CYP2A6 mRNA (PMID 33819548)
- [Atazanavir Sulfate co-treated with Glycochenodeoxycholic Acid co-treated with Deoxycholic Acid co-treated with Chenodeoxycholic Acid co-treated with Glycodeoxycholic Acid co-treated with Glycocholic Acid] results in decreased expression of CYP2B6 mRNA (PMID 32152650)
- [Cyclosporine co-treated with Glycochenodeoxycholic Acid co-treated with Deoxycholic Acid co-treated with Chenodeoxycholic Acid co-treated with Glycodeoxycholic Acid co-treated with Glycocholic Acid] results in decreased expression of CYP2B6 mRNA (PMID 32152650)
- [Glycochenodeoxycholic Acid co-treated with Chenodeoxycholic Acid co-treated with Deoxycholic Acid co-treated with Glycodeoxycholic Acid co-treated with Glycocholic Acid] results in decreased expression of CYP2B6 mRNA (PMID 32152650)
- [Glycochenodeoxycholic Acid co-treated with Deoxycholic Acid co-treated with Chenodeoxycholic Acid co-treated with Glycodeoxycholic Acid co-treated with Glycocholic Acid co-treated with Acetaminophen] results in decreased expression of CYP2B6 mRNA (PMID 33819548)
- [Glycochenodeoxycholic Acid co-treated with Deoxycholic Acid co-treated with Chenodeoxycholic Acid co-treated with Glycodeoxycholic Acid co-treated with Glycocholic Acid co-treated with Tartrazine] results in decreased expression of CYP2B6 mRNA (PMID 33819548)
- [Glycochenodeoxycholic Acid co-treated with Deoxycholic Acid co-treated with Chenodeoxycholic Acid co-treated with Glycodeoxycholic Acid co-treated with Glycocholic Acid co-treated with Triclosan] results in decreased expression of CYP2B6 mRNA (PMID 33819548)
- [Glycochenodeoxycholic Acid co-treated with Deoxycholic Acid co-treated with Chenodeoxycholic Acid co-treated with Glycodeoxycholic Acid co-treated with Glycocholic Acid] results in decreased expression of CYP2B6 mRNA (PMID 33819548)
- [nefazodone co-treated with Glycochenodeoxycholic Acid co-treated with Deoxycholic Acid co-treated with Chenodeoxycholic Acid co-treated with Glycodeoxycholic Acid co-treated with Glycocholic Acid] results in decreased expression of CYP2B6 mRNA (PMID 32152650)
- [Glycochenodeoxycholic Acid co-treated with Deoxycholic Acid co-treated with Chenodeoxycholic Acid co-treated with Glycodeoxycholic Acid co-treated with Glycocholic Acid co-treated with Acetaminophen] results in decreased expression of CYP2C18 mRNA (PMID 33819548)
- [Glycochenodeoxycholic Acid co-treated with Deoxycholic Acid co-treated with Chenodeoxycholic Acid co-treated with Glycodeoxycholic Acid co-treated with Glycocholic Acid co-treated with Atazanavir Sulfate] results in decreased expression of CYP2C18 mRNA (PMID 33819548)
- [Glycochenodeoxycholic Acid co-treated with Deoxycholic Acid co-treated with Chenodeoxycholic Acid co-treated with Glycodeoxycholic Acid co-treated with Glycocholic Acid co-treated with Cyclosporine] results in decreased expression of CYP2C18 mRNA (PMID 33819548)
- [Glycochenodeoxycholic Acid co-treated with Deoxycholic Acid co-treated with Chenodeoxycholic Acid co-treated with Glycodeoxycholic Acid co-treated with Glycocholic Acid co-treated with nefazodone] results in decreased expression of CYP2C18 mRNA (PMID 33819548)
- [Glycochenodeoxycholic Acid co-treated with Deoxycholic Acid co-treated with Chenodeoxycholic Acid co-treated with Glycodeoxycholic Acid co-treated with Glycocholic Acid co-treated with Tartrazine] results in decreased expression of CYP2C18 mRNA (PMID 33819548)
- [Glycochenodeoxycholic Acid co-treated with Deoxycholic Acid co-treated with Chenodeoxycholic Acid co-treated with Glycodeoxycholic Acid co-treated with Glycocholic Acid co-treated with 6-hydroxy-5-((p- sulfophenyl)azo)-2-naphthalenesulfonic acid disodium salt] results in decreased expression of CYP2C19 mRNA (PMID 33819548)
- [Glycochenodeoxycholic Acid co-treated with Deoxycholic Acid co-treated with Chenodeoxycholic Acid co-treated with Glycodeoxycholic Acid co-treated with Glycocholic Acid co-treated with Acetaminophen] results in decreased expression of CYP2C19 mRNA (PMID 33819548)
- [Glycochenodeoxycholic Acid co-treated with Deoxycholic Acid co-treated with Chenodeoxycholic Acid co-treated with Glycodeoxycholic Acid co-treated with Glycocholic Acid co-treated with Atazanavir Sulfate] results in decreased expression of CYP2C19 mRNA (PMID 33819548)
- [Glycochenodeoxycholic Acid co-treated with Deoxycholic Acid co-treated with Chenodeoxycholic Acid co-treated with Glycodeoxycholic Acid co-treated with Glycocholic Acid co-treated with Cyclosporine] results in decreased expression of CYP2C19 mRNA (PMID 33819548)
- [Glycochenodeoxycholic Acid co-treated with Deoxycholic Acid co-treated with Chenodeoxycholic Acid co-treated with Glycodeoxycholic Acid co-treated with Glycocholic Acid co-treated with nefazodone] results in decreased expression of CYP2C19 mRNA (PMID 33819548)
- [Glycochenodeoxycholic Acid co-treated with Deoxycholic Acid co-treated with Chenodeoxycholic Acid co-treated with Glycodeoxycholic Acid co-treated with Glycocholic Acid] results in decreased expression of CYP2C19 mRNA (PMID 33819548)
- [Acetaminophen co-treated with Glycochenodeoxycholic Acid co-treated with Deoxycholic Acid co-treated with Chenodeoxycholic Acid co-treated with Glycodeoxycholic Acid co-treated with Glycocholic Acid] results in decreased expression of CYP2C8 mRNA (PMID 34589561)
- [Glycochenodeoxycholic Acid co-treated with Deoxycholic Acid co-treated with Chenodeoxycholic Acid co-treated with Glycodeoxycholic Acid co-treated with Glycocholic Acid co-treated with 6-hydroxy-5-((p- sulfophenyl)azo)-2-naphthalenesulfonic acid disodium salt] results in decreased expression of CYP2C8 mRNA (PMID 33819548)
- [Glycochenodeoxycholic Acid co-treated with Deoxycholic Acid co-treated with Chenodeoxycholic Acid co-treated with Glycodeoxycholic Acid co-treated with Glycocholic Acid co-treated with Acetaminophen] results in decreased expression of CYP2C8 mRNA (PMID 33819548)
- [Tartrazine co-treated with Glycochenodeoxycholic Acid co-treated with Deoxycholic Acid co-treated with Chenodeoxycholic Acid co-treated with Glycodeoxycholic Acid co-treated with Glycocholic Acid] results in decreased expression of CYP2C8 mRNA (PMID 34589561)
- [Glycochenodeoxycholic Acid co-treated with Deoxycholic Acid co-treated with Chenodeoxycholic Acid co-treated with Glycodeoxycholic Acid co-treated with Glycocholic Acid co-treated with 6-hydroxy-5-((p- sulfophenyl)azo)-2-naphthalenesulfonic acid disodium salt] results in decreased expression of CYP2C9 mRNA (PMID 33819548)
- [Glycochenodeoxycholic Acid co-treated with Deoxycholic Acid co-treated with Chenodeoxycholic Acid co-treated with Glycodeoxycholic Acid co-treated with Glycocholic Acid co-treated with Acetaminophen] results in decreased expression of CYP2C9 mRNA (PMID 33819548)
- [Glycochenodeoxycholic Acid co-treated with Deoxycholic Acid co-treated with Chenodeoxycholic Acid co-treated with Glycodeoxycholic Acid co-treated with Glycocholic Acid co-treated with Atazanavir Sulfate] results in decreased expression of CYP2C9 mRNA (PMID 33819548)
- [Glycochenodeoxycholic Acid co-treated with Deoxycholic Acid co-treated with Chenodeoxycholic Acid co-treated with Glycodeoxycholic Acid co-treated with Glycocholic Acid co-treated with Cyclosporine] results in decreased expression of CYP2C9 mRNA (PMID 33819548)
- [Glycochenodeoxycholic Acid co-treated with Deoxycholic Acid co-treated with Chenodeoxycholic Acid co-treated with Glycodeoxycholic Acid co-treated with Glycocholic Acid co-treated with nefazodone] results in decreased expression of CYP2C9 mRNA (PMID 33819548)
- [Glycochenodeoxycholic Acid co-treated with Deoxycholic Acid co-treated with Chenodeoxycholic Acid co-treated with Glycodeoxycholic Acid co-treated with Glycocholic Acid co-treated with Tartrazine] results in decreased expression of CYP2C9 mRNA (PMID 33819548)
- [Tartrazine co-treated with Glycochenodeoxycholic Acid co-treated with Deoxycholic Acid co-treated with Chenodeoxycholic Acid co-treated with Glycodeoxycholic Acid co-treated with Glycocholic Acid] results in decreased expression of CYP2C9 mRNA (PMID 34589561)
- [6-hydroxy-5-((p- sulfophenyl)azo)-2-naphthalenesulfonic acid disodium salt co-treated with Glycochenodeoxycholic Acid co-treated with Deoxycholic Acid co-treated with Chenodeoxycholic Acid co-treated with Glycodeoxycholic Acid co-treated with Glycocholic Acid] results in decreased expression of CYP2E1 mRNA (PMID 34589561)
- [Acetaminophen co-treated with Glycochenodeoxycholic Acid co-treated with Deoxycholic Acid co-treated with Chenodeoxycholic Acid co-treated with Glycodeoxycholic Acid co-treated with Glycocholic Acid] results in decreased expression of CYP2E1 mRNA (PMID 34589561)
- [Glycochenodeoxycholic Acid co-treated with Deoxycholic Acid co-treated with Chenodeoxycholic Acid co-treated with Glycodeoxycholic Acid co-treated with Glycocholic Acid] results in decreased expression of CYP2E1 mRNA (PMID 34589561)
- [Tartrazine co-treated with Glycochenodeoxycholic Acid co-treated with Deoxycholic Acid co-treated with Chenodeoxycholic Acid co-treated with Glycodeoxycholic Acid co-treated with Glycocholic Acid] results in decreased expression of CYP2E1 mRNA (PMID 34589561)
- [Triclosan co-treated with Glycochenodeoxycholic Acid co-treated with Deoxycholic Acid co-treated with Chenodeoxycholic Acid co-treated with Glycodeoxycholic Acid co-treated with Glycocholic Acid] results in decreased expression of CYP2E1 mRNA (PMID 34589561)
- [Atazanavir Sulfate co-treated with Glycochenodeoxycholic Acid co-treated with Deoxycholic Acid co-treated with Chenodeoxycholic Acid co-treated with Glycodeoxycholic Acid co-treated with Glycocholic Acid] results in decreased expression of CYP3A4 mRNA (PMID 32152650)
- [Cyclosporine co-treated with Glycochenodeoxycholic Acid co-treated with Deoxycholic Acid co-treated with Chenodeoxycholic Acid co-treated with Glycodeoxycholic Acid co-treated with Glycocholic Acid] results in decreased expression of CYP3A4 mRNA (PMID 32152650)
- CYP3A4 protein results in increased hydroxylation of Glycodeoxycholic Acid (PMID 36473578)
- [Glycochenodeoxycholic Acid co-treated with Deoxycholic Acid co-treated with Chenodeoxycholic Acid co-treated with Glycodeoxycholic Acid co-treated with Glycocholic Acid co-treated with Acetaminophen] results in decreased expression of CYP3A4 mRNA (PMID 33819548)
- [Glycochenodeoxycholic Acid co-treated with Deoxycholic Acid co-treated with Chenodeoxycholic Acid co-treated with Glycodeoxycholic Acid co-treated with Glycocholic Acid co-treated with Tartrazine] results in decreased expression of CYP3A4 mRNA (PMID 33819548)
- [nefazodone co-treated with Glycochenodeoxycholic Acid co-treated with Deoxycholic Acid co-treated with Chenodeoxycholic Acid co-treated with Glycodeoxycholic Acid co-treated with Glycocholic Acid] results in decreased expression of CYP3A4 mRNA (PMID 32152650)
- [Glycochenodeoxycholic Acid co-treated with Deoxycholic Acid co-treated with Chenodeoxycholic Acid co-treated with Glycodeoxycholic Acid co-treated with Glycocholic Acid co-treated with Acetaminophen] results in decreased expression of CYP3A5 mRNA (PMID 33819548)
